a cis-delta19-3-hydroxyC38:1-[acp] (cpd28454) in ModelSEED biochemistry

formula C52H98N3O10PR2S, charge 0; SMILES *[NH2+][C@@H](COP(=O)([O-])OCC(C)(C)[C@@H](O)C(=O)NCCC(=O)NCCSC(=O)C[C@H](O)CCCCCCCCCCCCCCC/C=C\CCCCCCCCCCCCCCCCCC)C(*)=O

Synonyms: cis-delta19-3-hydroxyC38-ACPs

MetaCyc cis-delta19-3-hydroxyC38-ACPs

Formed in:
- NADPH + H+ + a cis-delta19-3-oxo-C38:1-[acp] <=> NADP + a cis-delta19-3-hydroxyC38:1-[acp] (rxn26536, EC 1.1.1.100)
Consumed in:
- a cis-delta19-3-hydroxyC38:1-[acp] <=> H2O + a trans-delta2-cis-delta19-C38:2-[acp] (rxn26539)